Glycan: Blood group substance H (IV)
KEGG glycan G12229
Also called: Blood group H type 4; (Gal)3 (GalNAc)1 (Glc)1 (LFuc)1

## Properties
Mass: 1015.9
Composition: (Gal)3 (GalNAc)1 (Glc)1 (LFuc)1

## Classification
Blood groups and carbohydrate antigens [br08110.html] > ABO blood group
Glycan epitopes [br08111.html]

## Cross-references
CCSD
GlyTouCan: G83120FP
JCGGDB: JCGG-STR015895
